Organism: Homo sapiens
Source: OmniPath curated transcription factor targets

Targets, with the resources that list them (10):
- VEGFA (vascular endothelial growth factor A): CollecTRI, DoRothEA, TRRUST; PMID 21183939
- WNT5A (Wnt family member 5A): CollecTRI, DoRothEA, TRRUST; PMID 21183939
- DAPK1 (death associated protein kinase 1): CollecTRI, DoRothEA, TRRUST; PMID 17540169
- CCND1 (cyclin D1): CollecTRI, DoRothEA, TRRUST; PMID 21474578
- CDKN1B (cyclin dependent kinase inhibitor 1B): CollecTRI, DoRothEA, TRRUST; PMID 21474578
- FGF2 (fibroblast growth factor 2): CollecTRI, DoRothEA, DoRothEA-A, ExTRI, GEREDB, RegNetwork, SIGNOR, TRED, TRRUST; PMID 16862184, 21183939, 8756643, 9681827
- THBS2 (thrombospondin 2): CollecTRI, DoRothEA, TRRUST; PMID 21183939
- PDGFA (platelet derived growth factor subunit A): CollecTRI, DoRothEA, TRRUST; PMID 21183939
- MMP2 (matrix metallopeptidase 2): CollecTRI, DoRothEA, TRRUST; PMID 21183939
- EGFR (epidermal growth factor receptor): CollecTRI, DoRothEA, ExTRI, TRRUST; PMID 21690342

Transcription factor: HOXB7 (homeobox B7)
